Macrophages in pancreatic cancer initiation and progression
Macrophages in pancreatic cancer: Starting things off on the wrong track. Xavier Deschênes-Simard, et al. J Cell Biol. 2013 Aug 5;202(3):403-405. PMC3734089, Figure 1

Macrophages in pancreatic cancer initiation and progression. (A) Molecular mechanisms proposed for macrophage-derived PDA initiation. show that macrophages secrete RANTES and TNF during pancreatitis, thereby activating the NF-κB pathway in acinar cells. The latter induces the expression of MMP-9 to promote ADM (green arrows). Other mediators that may contribute to macrophage-induced ADM include IL-1α, the IL-6–STAT3 axis, and other NF-κB target genes, including SOX9 (red arrows; ; ; ; ; ; ; ; ). (B) Cellular evolution in PDA initiation and progression. In addition to the role of NF-κB in driving ADM and then PDA initiation (green arrows), it is possible that this pathway contributes to additional types of cellular reprogramming during PDA progression and metastasis (red arrows). Ub, ubiquitin; P, phosphorylation.

Possible Homo sapiens genes, matched automatically to the figure's text: STAT3, SOX9, ADM, KRAS
